MNXR133040: aldehyde dehydrogenase (NAD(+))

Reaction: NADH + 5-Bromo-1-naphthoate + 2 H(+) = 5-Bromo-1-naphthaldehyde + NAD(+) + H2O
Mass and charge balanced.
Compounds:
- NADH (MNXM10; chebi:57945), C21H27N7O14P2, charge -2, SMILES NC(=O)C1=CN([C@@H]2O[C@H](COP(=O)([O-])OP(=O)([O-])OC[C@H]3O[C@@H](N4C=NC5=C4N=CN=C5N)[C@H](O)[C@@H]3O)[C@@H](O)[C@H]2O)C=CC1
- 5-Bromo-1-naphthoate (MNXM166536; sabiorkM:20931), C11H6BrO2, charge -1, SMILES O=C([O-])C1=CC=CC2=C1C=CC=C2Br
- H(+) (MNXM1; mnx:PROTON), H, charge 1, SMILES [H+]
- 5-Bromo-1-naphthaldehyde (MNXM166535; sabiorkM:20930), C11H7BrO, charge 0, SMILES O=CC1=C2C=CC=C(Br)C2=CC=C1
- NAD(+) (MNXM8; chebi:57540), C21H26N7O14P2, charge -1, SMILES NC(=O)C1=CC=C[N+]([C@@H]2O[C@H](COP(=O)([O-])OP(=O)([O-])OC[C@H]3O[C@@H](N4C=NC5=C4N=CN=C5N)[C@H](O)[C@@H]3O)[C@@H](O)[C@H]2O)=C1
- H2O (WATER; mnx:WATER), H2O, charge 0, SMILES [H]O[H]
EC numbers: 1.2.1.3 (aldehyde dehydrogenase (NAD(+)))

The same reaction in each source database:
- SABIO-RK 6902: NAD+ + H2O + 5-Bromo-1-naphthaldehyde = NADH + H+ + 5-Bromo-1-naphthoate
